MNXR177258: RXN-8534.c

Reaction: dehydroabietate (MNXM1108389) + NADP(+) (MNXM5) + H2O (WATER) = dehydroabietadienal (MNXM734770) + O2 (MNXM735438) + NADPH (MNXM738702)
Mass and charge balanced.
Compounds:
- dehydroabietate (MNXM1108389; chebi:58621), C20H27O2, charge -1, SMILES CC(C)C1=CC=C2C(=C1)CC[C@H]1[C@](C)(C(=O)[O-])CCC[C@]21C
- NADP(+) (MNXM5; chebi:58349), C21H25N7O17P3, charge -3, SMILES NC(=O)C1=CC=C[N+]([C@@H]2O[C@H](COP(=O)([O-])OP(=O)([O-])OC[C@H]3O[C@@H](N4C=NC5=C4N=CN=C5N)[C@H](OP(=O)([O-])[O-])[C@@H]3O)[C@@H](O)[C@H]2O)=C1
- H2O (WATER; mnx:WATER), H2O, charge 0, SMILES [H]O[H]
- dehydroabietadienal (MNXM734770; metacycM:CPD-8724), C20H28O, charge 0, SMILES CC(C)C1=CC=C2C(=C1)CCC1[C@](C)(C=O)CCC[C@]21C
- O2 (MNXM735438; chebi:15379), O2, charge 0, SMILES O=O
- NADPH (MNXM738702; chebi:57783), C21H26N7O17P3, charge -4, SMILES NC(=O)C1=CN([C@@H]2O[C@H](COP(=O)([O-])OP(=O)([O-])OC[C@H]3O[C@@H](N4C=NC5=C4N=CN=C5N)[C@H](OP(=O)([O-])[O-])[C@@H]3O)[C@@H](O)[C@H]2O)C=CC1
EC numbers: 1.14.13.-

The same reaction in each source database:
- ModelSEED rxn24990 (RXN-8534.c): NADPH + O2 + dehydroabietadienal = H2O + NADP + Dehydroabietate
